MNXR182514: 3.6.3.1-RXN.ce.maizeexp.CPD-9646_CPD-9646

Reaction: di-trans,octa-cis-undecaprenyl phosphate (MNXM1372532) [side 1] + H(+) (MNXM1) [side 2] + ADP (MNXM40333) [side 2] + phosphate (MNXM9) [side 2] = di-trans,octa-cis-undecaprenyl phosphate (MNXM1372532) [side 2] + ATP (MNXM3) [side 2] + H2O (WATER) [side 2]
Mass and charge balanced. Transport between compartments.
Compounds:
- di-trans,octa-cis-undecaprenyl phosphate (MNXM1372532; chebi:60392), C55H89O4P, charge -2, SMILES CC(C)=CCC/C(C)=C/CC/C(C)=C/CC/C(C)=C\CC/C(C)=C\CC/C(C)=C\CC/C(C)=C\CC/C(C)=C\CC/C(C)=C\CC/C(C)=C\CC/C(C)=C\COP(=O)([O-])[O-]
- H(+) (MNXM1; mnx:PROTON), H, charge 1, SMILES [H+]
- ADP (MNXM40333; chebi:456216), C10H12N5O10P2, charge -3, SMILES NC1=NC=NC2=C1N=CN2[C@@H]1O[C@H](COP(=O)([O-])OP(=O)([O-])[O-])[C@@H](O)[C@H]1O
- phosphate (MNXM9; chebi:43474), HO4P, charge -2, SMILES [H]OP(=O)([O-])[O-]
- ATP (MNXM3; chebi:30616), C10H12N5O13P3, charge -4, SMILES NC1=NC=NC2=C1N=CN2[C@@H]1O[C@H](COP(=O)([O-])OP(=O)([O-])OP(=O)([O-])[O-])[C@@H](O)[C@H]1O
- H2O (WATER; mnx:WATER), H2O, charge 0, SMILES [H]O[H]
EC numbers: 3.6.3.1 (Transferred entry: 7.6.2.1)

The same reaction in each source database:
- ModelSEED rxn37986 (3.6.3.1-RXN.ce.maizeexp.CPD-9646_CPD-9646): H2O [inside] + ATP [inside] + di-trans,poly-cis-Undecaprenyl phosphate [inside] = ADP [inside] + Phosphate [inside] + H+ [inside] + di-trans,poly-cis-Undecaprenyl phosphate [outside]
